RBMX: innate immunity interactions
Curated in InnateDB. Organism: Homo sapiens.

CTNNB1 physically interacts with RBMX (physical interaction). coimmunoprecipitation, epithelial cell, colorectal adenocarcinoma cell line, PMID 16230076
EED interacts with RBMX (physical association). anti bait coimmunoprecipitation, epithelial cell, prostate gland, PMID 24457600; affinity chromatography technology, PMID 24457600
ERAP1 physically interacts with RBMX (physical interaction). coimmunoprecipitation, epithelial cell, lung cancer cell line, PMID 18445477
RBMX interacts with KHDRBS2 (physical association). pull down, epithelial cell, embryonic kidney cell line, PMID 16189514; affinity chromatography technology, PMID 17643375; affinity chromatography technology, PMID 16189514
RNF2 interacts with RBMX (physical association). anti bait coimmunoprecipitation, epithelial cell, prostate gland, PMID 24457600; affinity chromatography technology, PMID 24457600